B series fagopyritols biosynthesis (MetaCyc pathway; reactions matched in BKMS-react)

-  (EC 2.4.1): UDP-alpha-D-galactose + 1D-chiro-inositol = H+ + fagopyritol B1 + UDP
   note: natural substrates
   ids: MetaCyc RXN-8435
- no enzyme assigned: fagopyritol B1 + D-galactoside = fagopyritol B2
   note: natural substrates
   ids: MetaCyc RXN-8436
- no enzyme assigned: fagopyritol B2 + D-galactoside = fagopyritol B3
   note: natural substrates
   ids: MetaCyc RXN-8437
Gene names in square brackets are Swiss-Prot proteins with that EC number.